Pathway figure: Metabolic pathways skeleton of terpenoids and the expression profile of related genes
Paper: Comparative physiology and transcriptome response patterns in cold-tolerant and cold-sensitive varieties of Solanum melongena. Peng cai, et al. BMC Plant Biol. 2024;24(NA). PMC11003173, F6
Automatic matches of the figure's words to Homo sapiens gene names (unchecked): FDFT1, MSX2, ATXN2L, BCL2L11, CSE1L, CTNND1, BCAR1, TMX2-CTNND1, LIAS, BAS

Caption: The metabolic pathways skeleton of terpenoids and the expression profile of related genes. SQS, squalene synthase; SQE, squalene epoxidase; CAS, cycloalkene synthase; LAS, lanosterol synthase; BAS, b-myristica synthetase ; cytochrome P450 CYP72A; cytochrome P450 CYP90B; cytochrome P450 CYP94D; CT, carboxytransferase
